Prognostic signature of G₂ checkpoint function in melanoma cell lines
A prognostic signature of G₂ checkpoint function in melanoma cell lines. Bernard Omolo, et al. Cell Cycle. 2013 Apr 1;12(7):1071-1082. PMC3646863

Figure 4. G2 checkpoint-correlated genes encode mediators of a receptor tyrosine kinase signaling cascade initiating DNA replication and culminating in mitotic cell division. KIT activates the MAPK signaling cascade to initiate DNA replication. DNA replication stress produces DNA double-strand breaks, which activate the sensor checkpoint kinases ATM and ATR and the transducer checkpoint kinases Chk1 and Chk2. Inhibition of Cdc25B blocks the activation of mitosis-promoting factor (cyclin B1/Cdk1) to enforce the G2 checkpoint. Once activated in the nucleus, mitosis-promoting factor activates the anaphase-promoting complex to complete chromatid segregation (karyokinesis) and cell division (cytokinesis). Additional signaling from MITF and TGFβ impinges on the core pathway. Checkpoint-correlated gene products are enclosed in ovals near the proteins or processes that they regulate (see for annotations). Arrows denote activation and blunt ends denote inhibition.

Text mining of the figure suggests these Homo sapiens genes: KIT, DLG3, PTPRM, RHOQ, YPEL4, DOCK10, MITF, ICAM1, DAAM2, WDHD1, KAT2B, ATF2, JUN, HSF4, MMS22L, ATR, ATM, HERC2, ANKRD28, TWSG1, SMAD3, CDC25B, CTDSPL2, MNAT1, CDK1, PSMB6, CKS1B, SETDB2, APC, PSMD7, FBXO5, FOXA1
